Nkx2-5 (MGI:MGI:97350)
GO-CAM causal activity model. Organism: Mus musculus.

Annotated activities:
- Nkx2-5 has DNA binding [direct assay: PMID 8900044]
- Nkx2-5 has DNA-binding transcription factor activity [direct assay: PMID 16510504]
- Nkx2-5 has DNA-binding transcription factor activity, RNA polymerase II-specific [direct assay: PMID 21379568]
- Nkx2-5 has chromatin binding; input Igfbp5 [direct assay: PMID 19483677]
- Nkx2-5 has chromatin binding; input Pdgfra [direct assay: PMID 19483677]
- Nkx2-5 has chromatin binding; input Isl1 [direct assay: PMID 19483677]
- Nkx2-5 has chromatin binding; input Nppa [direct assay: PMID 19483677]
- Nkx2-5 has chromatin binding [direct assay: PMID 21379568]
- Nkx2-5 acts causally upstream of or within positive regulation of DNA-templated transcription [direct assay: PMID 11572777]
- Nkx2-5 acts causally upstream of or within positive regulation of transcription by RNA polymerase II (input Id2) [genetic interaction: PMID 17604724]
- Nkx2-5 acts causally upstream of or within negative regulation of apoptotic process [genetic interaction: PMID 11390666]
- Nkx2-5 acts causally upstream of or within atrioventricular node cell fate commitment (occurs in atrioventricular node; results in commitment to cardiac muscle cell) [mutant phenotype: PMID 15109497]
- Nkx2-5 acts causally upstream of or within cardiac ventricle morphogenesis [mutant phenotype: PMID 16510504]
- Nkx2-5 acts causally upstream of or within cardiac muscle cell proliferation [genetic interaction: PMID 17350578]
- Nkx2-5 acts causally upstream of or within heart development (results in development of cardiovascular system) [mutant phenotype: PMID 15085192]
- Nkx2-5 acts causally upstream of or within bundle of His development (results in development of atrioventricular bundle) [genetic interaction: PMID 17604724]
- Nkx2-5 acts causally upstream of or within heart contraction [genetic interaction: PMID 21690310]
- Nkx2-5 acts causally upstream of or within cardiac conduction system development [sequence orthology: GO_REF:0000008]
- Nkx2-5 acts causally upstream of or within proepicardium development (results in development of septum transversum non-hepatic component) [mutant phenotype: PMID 18722343]
- Nkx2-5 acts causally upstream of or within regulation of transcription by RNA polymerase II (input Myocd) [direct assay: PMID 14645532]
- Nkx2-5 acts causally upstream of or within heart trabecula formation [mutant phenotype: PMID 16510504]
- Nkx2-5 acts causally upstream of or within cardiac ventricle formation (results in formation of anatomical entity primitive ventricle) [genetic interaction: PMID 19035347]
- Nkx2-5 acts causally upstream of or within negative regulation of transcription by RNA polymerase II [direct assay: PMID 12023302]
- Nkx2-5 acts causally upstream of or within heart morphogenesis [mutant phenotype: PMID 11784028]
- Nkx2-5 acts causally upstream of or within embryonic heart tube left/right pattern formation (occurs in heart) [mutant phenotype: PMID 9192865]
- Nkx2-5 acts causally upstream of or within positive regulation of transcription by RNA polymerase II (input Nppa) [genetic interaction: PMID 21931855]
- Nkx2-5 acts causally upstream of or within Purkinje myocyte differentiation (occurs in purkinje fiber; results in acquisition of features of cardiac muscle cell) [mutant phenotype: PMID 17250822]
- Nkx2-5 acts causally upstream of or within positive regulation of transcription by RNA polymerase II (input Mef2c) [genetic interaction: PMID 15363409]
- Nkx2-5 acts causally upstream of or within vasculogenesis [mutant phenotype: PMID 10021345]
- Nkx2-5 acts causally upstream of or within positive regulation of transcription by RNA polymerase II [sequence orthology: GO_REF:0000008]
- Nkx2-5 acts causally upstream of or within pulmonary myocardium development (results in development of venous system) [mutant phenotype: PMID 17823370]
- Nkx2-5 acts causally upstream of or within heart looping [mutant phenotype: PMID 9192865]
- Nkx2-5 acts causally upstream of or within adult heart development (results in development of heart) [mutant phenotype: PMID 7628699]
- Nkx2-5 acts causally upstream of or within heart development (results in development of heart) [genetic interaction, mutant phenotype: PMID 11390666, PMID 15085192]
- Nkx2-5 acts causally upstream of or within cardiac muscle cell differentiation (occurs in heart atrium) [mutant phenotype: PMID 17234970]
- Nkx2-5 acts causally upstream of or within cardiac muscle contraction [mutant phenotype: PMID 19546853]
- Nkx2-5 acts causally upstream of or within apoptotic process involved in heart morphogenesis (occurs in heart) [mutant phenotype: PMID 16510504]
- Nkx2-5 acts causally upstream of or within ventricular cardiac myofibril assembly (occurs in ventricle cardiac muscle; occurs in cardiac muscle cell) [mutant phenotype: PMID 19546853]
- Nkx2-5 acts causally upstream of or within hemopoiesis [mutant phenotype: PMID 10021345]
- Nkx2-5 acts causally upstream of or within positive regulation of transcription by RNA polymerase II (input Pitx2) [genetic interaction: PMID 16556915]
- Nkx2-5 acts causally upstream of or within embryonic heart tube development (results in development of primitive heart tube) [genetic interaction: PMID 15843414]
- Nkx2-5 acts causally upstream of or within cardiac muscle cell differentiation [mutant phenotype: PMID 10021345]
- Nkx2-5 acts causally upstream of or within ventricular trabecula myocardium morphogenesis [mutant phenotype: PMID 15109497]
- Nkx2-5 acts causally upstream of or within negative regulation of transcription by RNA polymerase II (input Pdgfra) [genetic interaction: PMID 19483677]
- Nkx2-5 acts causally upstream of or within cardiac muscle cell differentiation (occurs in primitive ventricle cardiac muscle) [genetic interaction: PMID 19035347]
- Nkx2-5 acts causally upstream of or within atrioventricular node cell development (results in development of atrioventricular node) [mutant phenotype: PMID 19546853]
- Nkx2-5 acts causally upstream of or within heart development [mutant phenotype: PMID 10021345]
- Nkx2-5 acts causally upstream of or within cell differentiation (occurs in pharynx epithelium; results in acquisition of features of epithelial cell) [genetic interaction: PMID 11390666]
- Nkx2-5 acts causally upstream of or within regulation of cardiac muscle cell proliferation [direct assay: PMID 20713518]
- Nkx2-5 acts causally upstream of or within spleen development (results in development of spleen primordium) [genetic interaction: PMID 22560297]
- Nkx2-5 acts causally upstream of or within pharyngeal system development (results in development of pharynx epithelium) [genetic interaction: PMID 11390666]
- Nkx2-5 acts causally upstream of or within cardiac muscle tissue development (results in development of heart) [mutant phenotype: PMID 7628699]
- Nkx2-5 acts causally upstream of or within outflow tract morphogenesis [genetic interaction: PMID 19035347]
- Nkx2-5 acts causally upstream of or within positive regulation of cell population proliferation [genetic interaction: PMID 11390666]
- Nkx2-5 has protein binding; input Tbx2 [physical interaction: PMID 12023302]
- Nkx2-5 has protein binding; input Hand2 [physical interaction: PMID 12392994]
- Nkx2-5 has protein binding; input Foxh1 [physical interaction: PMID 15363409]
- Nkx2-5 has protein binding; input Uty [physical interaction: PMID 23028370]
- Nkx2-5 has protein binding; input Tbx5 [physical interaction: PMID 11572777]
Other statements:
- Nkx2-5 (located in nucleus (part of cardiac muscle cell)) [direct assay: PMID 23892084]
- Nkx2-5 (located in nucleus) [direct assay: PMID 21931855]
- Nkx2-5 (part of transcription regulator complex) [direct assay: PMID 12023302]